Reaction: 4a-hydroxy-L-erythro-5,6,7,8-tetrahydrobiopterin (CHEBI:15642) => water (CHEBI:15377) + (6R)-6-(L-erythro-1,2-dihydroxypropyl)-7,8-dihydro-6H-pterin (CHEBI:15643)

Mechanism proposal 1 (rating 3 of 3): His63, activated by Glu58 abstracts the N(8) proton. The anion resides on the C-OH group in an enolate intermediate. The elimination of water from C4a is stereospecific, with His62 and His80 acting as general acids towards the 4a(R) hydroxyl and 4a(S) hydroxyl respectively. The residues then abstract a proton from N(5), relieving the atoms positive charge. This leads to the collapse of the anionic tetrahedral intermediate which has been stabilised by the presence of an oxyanion hole, resulting in the regeneration of the carbonyl at C(4) and reprotonation of N(8) by His63.
Step 1. His63 deprotonates the substrate initiating a double bond rearrangement that forms an oxyanion.
Step 2. The substrate eliminates water, which obtains its proton from His62.
Step 3. His62 deprotonates the substrate.
Step 4. The oxyanion collapses, initiating double bond rearrangement that results in the deprotonation of His63 and the formation of the final product.
Chemical components: intermediate terminated, overall product formed, native state of enzyme regenerated, unimolecular elimination by the conjugate base, intermediate collapse, dehydration, overall reactant used, intermediate formation, proton transfer
References: (PMID:8897596); doi:10.1111/j.1432-1033.1996.00858.x; doi:10.1126/science.7725101; (PMID:9894810); (PMID:16423549); (PMID:18644344); (PMID:18215430); (PMID:9698371)

Catalytic residues:
- Glu81 (Glu81 in PDB 1dco chain A, CATH 3.30.1360.20), main-N: electrostatic stabiliser, hydrogen bond donor
- His80 (His80 in PDB 1dco chain A, CATH 3.30.1360.20): electrostatic stabiliser
- Glu58 (Glu58 in PDB 1dco chain A, CATH 3.30.1360.20): electrostatic stabiliser, hydrogen bond acceptor, proton acceptor, proton donor
- His63 (His63 in PDB 1dco chain A, CATH 3.30.1360.20): hydrogen bond acceptor, hydrogen bond donor, proton acceptor, proton donor, proton relay
- Asp89 (Asp89 in PDB 1dco chain A, CATH 3.30.1360.20): electrostatic stabiliser, hydrogen bond acceptor
- His80 (His80 in PDB 1dco chain A, CATH 3.30.1360.20), main-N: electrostatic stabiliser, hydrogen bond donor
- His62 (His62 in PDB 1dco chain A, CATH 3.30.1360.20): hydrogen bond acceptor, hydrogen bond donor, proton acceptor, proton donor

The enzyme is 4a-hydroxytetrahydrobiopterin dehydratase (EC 4.2.1.96), M-CSA entry 73. Reference protein: Pcbd1 (P61459) of Rattus norvegicus (Rat).
4a-Hydroxy-tetrahydrobiopterin dehydratase/DCoH is a bifunctional protein. In the cytoplasm it is an enzyme required for the regeneration of tetrahydrobiopterin, an essential cofactor for phenylalanine hydroxylase. In the nucleus it functions as a transcriptional coactivator by forming a 2:2 heterotetramer with the hepatic nuclear factor HNF1alpha (HNF1). The enzymatic catalytic form is a tetramer whereas the mode of binding to the nuclear factor is as a heterotetramer. The enzyme catalyses the dehydration of 4a-carbinolamine biopterin cofactor, a substrate used by the aromatic acid hydroxylases and NO synthase. Mutations of DcoHin humans have been associated with elevated levels of phenylalanine and the excretion of large amounts of 7-substituted pterins.
